Caption: Photoactivated DNA repair mechanism catalyzed by DNA photolyase. (a) Schematic illustration of light-induced repair of (6-4)-PP by DNA photolyase and a representative active-site configuration highlights key interactions between FAD, His365, and the damaged DNA bases. (b) Energy profiles of the repair reaction obtained from UMA (orange), B3LYP-D3/6-31G* QM/MM (blue), and MP2/6-31G* QM/MM (gray) calculations.52 Representative structures along the reaction pathway are shown with corresponding reactant (RE), transition states (TS1–TS3), intermediates (INT1–INT2), and repaired product (PR)
Paper: MAPLE: a machine-learning force-field-native platform for automated reaction modeling and enzyme design. Xujian Wang, et al. Chem Sci. 2026 Apr 30;17(25). PMC13177203, F4
Pathway figure: MAPLE: a machine-learning force-field-native platform for automated reaction modeling and enzyme design
